Trichloroepoxypropane
Mus musculus, Comparative Toxicogenomics Database, MeSH D014239

Interactions in context:
- [CYP1A1 protein co-treated with Trichloroepoxypropane] results in increased metabolism of 1,2,5,6-dibenzanthracene (PMID 8961944)
- [CYP1A1 protein co-treated with Trichloroepoxypropane] results in increased metabolism of 9,10-Dimethyl-1,2-benzanthracene (PMID 8961944)
- [CYP1A1 protein co-treated with Trichloroepoxypropane] results in increased metabolism of benz(a)anthracene (PMID 8961944)
- [CYP1A1 protein co-treated with Trichloroepoxypropane] results in increased metabolism of Benzo(a)pyrene (PMID 8961944)
- [CYP1A1 protein co-treated with Trichloroepoxypropane] results in increased metabolism of benzo(c)phenanthrene (PMID 8961944)
- [CYP1A1 protein co-treated with Trichloroepoxypropane] results in increased metabolism of chrysene (PMID 8961944)
- [CYP1A2 protein co-treated with Trichloroepoxypropane] results in increased metabolism of 1,2,5,6-dibenzanthracene (PMID 8961944)
- [CYP1A2 protein co-treated with Trichloroepoxypropane] results in increased metabolism of 9,10-Dimethyl-1,2-benzanthracene (PMID 8961944)
- [CYP1A2 protein co-treated with Trichloroepoxypropane] results in increased metabolism of benz(a)anthracene (PMID 8961944)
- [CYP1A2 protein co-treated with Trichloroepoxypropane] results in increased metabolism of Benzo(a)pyrene (PMID 8961944)
- [CYP1A2 protein co-treated with Trichloroepoxypropane] results in increased metabolism of benzo(c)phenanthrene (PMID 8961944)
- [CYP1A2 protein co-treated with Trichloroepoxypropane] results in increased metabolism of chrysene (PMID 8961944)
